Target: AMHR2+BMPR1A
Organism: Homo sapiens
Identifier: complex of P36894_Q16671

Regulation collected from pathway and interaction resources:
AMH (Anti-Muellerian hormone) activates AMHR2+BMPR1A [CellChatDB, CellPhoneDB, ICELLNET, KEGG-MEDICUS; PMID 12368913, 14656478, 26003656, 7997230, 8889695, 32333774]

Intercellular roles and location: cell surface, extracellular, plasma membrane, plasma membrane transmembrane, receptor, transmembrane